Pathway figure: Organelles in Blastocystis that Blur the Distinction between Mitochondria and Hydrogenosomes
Paper: Organelles in Blastocystis that Blur the Distinction between Mitochondria and Hydrogenosomes. Alexandra Stechmann, et al. Curr Biol. 2008 Apr 22;18(8):580-585. PMC2428068, F3

Caption: Proposed Metabolic Map of the Blastocystis Mitochondrion-like OrganellesProteins with predicted leader peptides have solid black outlines and protein complexes for which leader peptides for only some of the subunits have been predicted have dashed black outlines. The blue pathway represents the conversion of pyruvate to acetyl-CoA via the pyruvate dehydrogenase complex (PDH) or pyruvate:ferredoxin oxidoreductase (PFO). PFO reduces flavodoxin (Fld) and the [FeFe] hydrogenase (HYD) oxidizes flavodoxin with the concomitant production of molecular hydrogen; the question mark indicates that hydrogen production has not been demonstrated for Blastocystis. Acetyl-CoA is converted by the acetate:succinate CoA transferase (ASCT) to acetate (acetate production has not been tested for Blastocystis, but we identified an acetyl-CoA hydrolase like that known to function as ASCT in Trichomonas hydrogenosomes ). Transporters and translocators are shown in yellow. Components of the ETC and the partial TCA cycle are orange. Proteins involved in DNA transcription and translation are light pink. The mitochondrial part of the urea cycle is green. Pathways for the metabolism of the amino acids leucine, valine, and isoleucine are purple. Protein import and folding are light green. Pathways of the iron-sulfur cluster assembly are depicted in brown. Light blue represents the glycine-cleavage-system pathway. The question mark next to propionate shows that propionate production has not been assayed for Blastocystis; propionate is a metabolic end product of succinate degradation. For a complete list of abbreviations and numbers used in this figure see the .
